MNXR165840: CDP-diacylglycerol--serine O-phosphatidyltransferase

Reaction: CMP + a 1,2-diacyl-sn-glycero-3-phospho-L-serine + H(+) = a CDP-1,2-diacyl-sn-glycerol + L-serine
Mass and charge balanced.
EC numbers: 2.7.8.8 (CDP-diacylglycerol--serine O-phosphatidyltransferase)

The same reaction in each source database:
- Rhea 16913: a CDP-1,2-diacyl-sn-glycerol + L-serine = a 1,2-diacyl-sn-glycero-3-phospho-L-serine + CMP + H(+)
